Regulon: BL0185 regulon
Species: Bifidobacterium longum NCC2705
Database: RegPrecise 3
Biological process: Carbohydrate metabolism
Regulator family: LacI
Regulator locus tag: BL0185
Regulog: BL0185 - Bifidobacteriaceae
Regulator type: Transcription factor
Size: 9 genes in 5 operons
Method: comparative genomics reconstruction; positions are relative to the first gene's start codon

Regulated operons:
- BL0183-BL0182. Site: AGTTTACATCGTTGTACAAA at -62 (score 6). Genes: BL0183: Glycoside hydrolase, family 43; BL0182: Glycoside hydrolase, family 43.
- BL0184-BL0185. Site: TTTGTACAACGATGTAAACT at -73 (score 6). Genes: BL0184: Glycoside hydrolase, family 43; BL0185: Transcriptional regulator of carbohydrate utilization, LacI family.
- BL0188-BL0189-BL0190. Sites: TTTGTACAACGATGGAAAAC at -205 (score 6.1); GAATTCCAACGTTGTAAACG at -175 (score 4.9). Genes: BL0188: ABC-type sugar transport systems, substrate-binding components; BL0189: ABC-type sugar transport systems, permease components; BL0190: ABC-type sugar transport systems, permease components.
- BL0186. Sites: TATTTACATCGATGCAATAT at -231 (score 5); GATGTACAACGATGTAACAA at -207 (score 5.5); GAATTACAACGTTATAATGA at -65 (score 4.7). Genes: BL0186: possible esterase.
- abfA2. Sites: TTGTTACATCGTTGTACATC at -77 (score 5.5); ATATTGCATCGATGTAAATA at -53 (score 5). Genes: abfA2 (BL0187): Alpha-L-arabinofuranosidase.
